Opposing roles of Myd88 and RAGE in extensive liver resection
Opposing roles of RAGE and Myd88 signaling in extensive liver resection. Shan Zeng, et al. FASEB J. 2012 Feb;26(2):882-893. PMC3365861, F6

Opposing roles of Myd88 and RAGE in extensive liver resection. In this study, we addressed the roles of Myd88 and RAGE in the response to massive liver resection. Our findings reveal that the Myd88 pathway is essential for survival consequent to 85% resection of the liver. Myd88 action stimulates activation of NF-κB and subsequent up-regulation of key genes involved in liver regeneration responses, including TNF-α and Il6. In contrast, RAGE opposes the actions of Myd88 signaling by suppression of p65 levels, thereby reducing activation of NF-κB and consequent production of cyclin D1, and by suppression of Il6-mediated phosphorylation of Stat3, thereby down-regulating Pim1 and reducing the hyperplastic response. Further, RAGE-dependent suppression of Glo1, a detoxification pathway for pre-AGEs, enhances AGE levels and fuels a mechanism that suppresses Il6 action.

Candidate Homo sapiens genes, from OCR of the figure and alias matching: MYD88, GLO1, STAT3, PIM1
